Text mining of the figure suggests these Homo sapiens genes: FAS, ACLY, CIC
Text mining of the figure suggests these Mus musculus genes: Fas, fa, Acc, Acly, Cic

Caption: Energetic and biosynthetic functions of de novo lipogenesis (DNL) in the control of metabolic homeostasis. (A) DNL produces lipids by disposing of glucose and calories. Whereas lipids can be directly incorporated into intracellular stores in an energetically efficient manner, the conversion of glucose into intracellular lipids via DNL is a costly process. Glucose enters the cell via specific glucose transporters. It is converted to pyruvate via glycolysis and, in this form, enters the mitochondria where it is converted to acetyl-CoA in order to enter the Krebs cycle. In the presence of excessive glucose and calories, citrate from the Krebs cycle is exported to the cytoplasm via the citrate carrier (CIC). The latter is the first committed step of DNL. Indeed, citrate is a powerful inducer of acetyl-CoA carboxylase (ACC) activity, which produces malonyl-CoA, a major intermediate of fatty acid synthesis and an inhibitor of the fatty acid transporter CPT-1. However, it is important to consider that fatty acid synthase (FAS) consumes malonyl-CoA, limiting its accumulation and consequent inhibition of CPT-1. Because DNL and β-oxydation of fatty acids are distinct pathways, fatty acid synthesis and β-oxidation can occur simultaneously, creating futile cycles as described during brown adipose tissue activation and browning of white adipose tissue. The pentose phosphate pathway (PPP) is an important intracellular source of NADPH, which provides energy for DNL. Altogether DNL is an energetically inefficient way to form intracellular lipids and, in specific circumstances, can act as a considerable sink for calories and glucose. (B) DNL was also proposed to support the synthesis of several signaling molecules implicated in the control of metabolic homeostasis. These include specific lipids of the sarcoplasmic reticulum (SR) membrane controlling SERCA function and intracellular calcium; secreted lipids with cytokine-like activity supporting metabolic homeostasis “lipokines”, such as palmitoleic acid (PAO) and branched fatty acid esters of hydroxy fatty acids (FAHFA); endogenous ligands of nuclear receptors including PPARα (16:0/18:1-GPC), PPARγ (alkyl ether lipids), and possibly LXR. DNL was also implicated in the palmitoylation and acetylation of specific proteins.
Paper: De novo lipogenesis in metabolic homeostasis: More friend than foe?. Giovanni Solinas, et al. Mol Metab. 2015 May;4(5):367-377. PMC4421107, F1
Pathway figure: Energetic and biosynthetic functions of de novo lipogenesis (DNL) in the control of metabolic homeostasis
